MNXR191206: (S)-Methylmalonyl-CoA hydrolase Propanoate metabolism

Reaction: (S)-methylmalonyl-CoA (MNXM1107904) + H2O (WATER) = methylmalonate (MNXM1572) + H(+) (MNXM1) + CoA (MNXM727276)
Mass and charge balanced.
Compounds:
- (S)-methylmalonyl-CoA (MNXM1107904; chebi:57327), C25H35N7O19P3S, charge -5, SMILES C[C@@H](C(=O)[O-])C(=O)SCCNC(=O)CCNC(=O)[C@H](O)C(C)(C)COP(=O)([O-])OP(=O)([O-])OC[C@H]1O[C@@H](N2C=NC3=C2N=CN=C3N)[C@H](O)[C@@H]1OP(=O)([O-])[O-]
- H2O (WATER; mnx:WATER), H2O, charge 0, SMILES [H]O[H]
- methylmalonate (MNXM1572; chebi:17453), C4H4O4, charge -2, SMILES CC(C(=O)[O-])C(=O)[O-]
- H(+) (MNXM1; mnx:PROTON), H, charge 1, SMILES [H+]
- CoA (MNXM727276; chebi:57287), C21H32N7O16P3S, charge -4, SMILES CC(C)(COP(=O)([O-])OP(=O)([O-])OC[C@H]1O[C@@H](N2C=NC3=C2N=CN=C3N)[C@H](O)[C@@H]1OP(=O)([O-])[O-])[C@@H](O)C(=O)NCCC(=O)NCCS
EC numbers: 3.1.2.17 ((S)-methylmalonyl-CoA hydrolase)

The same reaction in each source database:
- BiGG r0571 ((S)-Methylmalonyl-CoA hydrolase Propanoate metabolism): Coenzyme A + H+ + Methylmalonate = H2O H2O + (S)-Methylmalonyl-CoA
- KEGG R02764 ((S)-methylmalonyl-CoA hydrolase): (S)-Methylmalonyl-CoA + H2O <=> Methylmalonate + CoA
- MetaCyc S-METHYLMALONYL-COA-HYDROLASE-RXN: H2O + (S)-methylmalonyl-CoA => H+ + coenzyme A + methylmalonate
- Rhea 17345: (S)-methylmalonyl-CoA + H2O = methylmalonate + CoA + H(+)
- SABIO-RK 2641: H2O + (S)-2-Methyl-3-oxopropanoyl-CoA = Coenzyme A + Methylmalonate
- ModelSEED rxn01995 ((S)-Methylmalonyl-CoA hydrolase; (S)-methylmalonyl-CoA hydrolase; D-methylmalonyl-coenzyme A hydrolase; R02764): H2O + D-methylmalonyl-CoA = CoA + H+ + Methylmalonate
- VMH MMCOAH: Water + (S)-methylmalonyl-CoA(5-) => h + Coenzyme A + Methylmalonate
- VMH r0571: Water + (S)-methylmalonyl-CoA(5-) => h + Coenzyme A + Methylmalonate
